Organism: Homo sapiens

Complexes listed under this subunit:
1. HT_DM_Cluster181: PMPCB, NUDT7, [this subunit], PMPCA, NUDT8 [Compleat; PMID 22036573]
2. mitochondrial processing peptidase complex: PMPCB, [this subunit], PMPCA [Compleat; PMID 2905264]

Subunit: UQCRC1